Subunit: BMP2K
Organism: Homo sapiens

Complexes listed under this subunit:
BMP2K x2 [PDB; PDB:5i3r, PDB:5i3o]